imidacloprid
Apolygus lucorum, Comparative Toxicogenomics Database, MeSH C082359

Imidacloprid results in increased expression of mRNA:
- HSC70 (PMID 25448821)
